Scyl1: innate immunity interactions
Curated in InnateDB. Organism: Mus musculus.

- Eed interacts with Scyl1 (physical association). coimmunoprecipitation, stem cell, embryo, PMID 24457600; affinity chromatography technology, PMID 24457600